Inteferons pen the JAK-STAT pathway
Inteferons pen the JAK-STAT pathway. Christian Schindler, et al. Semin Cell Dev Biol. ;19(4):311-318. PMC2741134, Figure 2

Upon binding to its dimeric receptor (IFNAR1 & IFNAR2), type I IFN promotes the apposition of two receptor associated JAKs (Jak1 & Tyk2), directing transphosphorylation and activation. The activated JAKs then phosphorylate receptor tyrosine(s), promoting a SH2 domain dependent recruitment of Stat1 and Stat2. At the receptor, Stat1 and Stat2 are activated by phosphorylation, they heterodimerizes, translocate into the nucleus, and associate with IRF-9 to from ISGF-3, which binds to ISREs to drive the expression of corresponding target genes. Only type I and type III IFNs signal through this pathway. IFN-γ directs the activation of a unique dimeric receptor (i.e., IFNGR1 & IFNGR2) by promoting the activation of two receptor associated JAKs (i.e., Jak1 and Jak2). These JAKs phosphorylate a single IFNGR1 tyrosine, which directs the SH2 domain dependent recruitment and activation of Stat1. Activated Stat1 homodimers translocate to the nucleus, bind to the members of the GAS family of enhancers and drive the expression of target genes. All four-helix bundle cytokines family, including type I and III IFNs transduce signals through this pathway.

Automatic matches of the figure's words to Homo sapiens gene names (unchecked): STAT2, IFNAR2, IFNAR1, TYK2, JAK2, IFNGR2, IFNGR1
